Organism: Yersinia pestis bv. Antiqua (strain Angola)

Sub-pathway: 1-deoxy-D-xylulose 5-phosphate from D-glyceraldehyde 3-phosphate and pyruvate
Step 1 of 1: 1-deoxy-D-xylulose-5-phosphate synthase, gene dxs (YpAngola_A3074), UniProt A9QZS3, EC 2.2.1.7
  D-glyceraldehyde 3-phosphate + pyruvate + H(+) = 1-deoxy-D-xylulose 5-phosphate + CO2 [RHEA:12605]
  Cofactors: Mg(2+), thiamine diphosphate
  Function: Catalyzes the acyloin condensation reaction between C atoms 2 and 3 of pyruvate and glyceraldehyde 3-phosphate to yield 1-deoxy-D-xylulose-5-phosphate (DXP).
  Evidence for the pathway: by sequence model

Pathway: 1-deoxy-D-xylulose 5-phosphate biosynthesis (metabolic intermediate biosynthesis) in Yersinia pestis bv. Antiqua (strain Angola).
